Type: protein
Organism: Homo sapiens

Targets:
- [this protein] up-regulates NRXN1 by binding. PMID 9856994
- [this protein] up-regulates NRXN1 by binding. PMID 9856994
- [this protein] up-regulates NRXN3 by binding. PMID 9856994

Regulator: NXPH1
Identifier: P58417
Protein name: Neurexophilin-1